Pathway figure: Genome mining and biosynthesis of kitacinnamycins as a STING activator †Electronic supplementary information (ESI) available. See DOI: 10.1039/c9sc00815b
Paper: Genome mining and biosynthesis of kitacinnamycins as a STING activator †Electronic supplementary information (ESI) available. See DOI: 10.1039/c9sc00815b . Jing Shi, et al. Chem Sci. 2019 May 14;10(18):4839-4846. PMC6510318, S2

Caption: . Proposed biosynthetic pathway for kitacinnamycins A–N (1–14).
